Organism: Homo sapiens
Assembly: Heterotetramer

Components:
- RBX1 (E3 ubiquitin-protein ligase RBX1, UniProt P62877), 1 copy
- CUL4B (Cullin-4B, UniProt Q13620), 1 copy
- DDB1 (DNA damage-binding protein 1, UniProt Q16531), 1 copy
- DCAF13 (DDB1- and CUL4-associated factor 13, UniProt Q9NV06), 1 copy

EC: 2.3.2.27
Reactome: R-HSA-976149
Evidence: biological system reconstruction evidence based on inference from background scientific knowledge used in manual assertion (ECO:0005547)
References: PMID 30111536, PMID 16949367

Complex: CRL4-DCAF13 E3 ubiquitin ligase complex, CUL4B variant
Complex Portal accession: CPX-2407
Also called: (CRL4)DCAF13 complex

E3 ubiquitin ligase which catalyzes the transfer of ubiquitin from an E2 enzyme to a substrate bound to a substrate receptor DCAF13. The complex is active in preimplantation embryonic development by ubiqitinating and targeting for destruction SUV39H1/2 (O43463/Q9H5I1) thereby triggering histone H3 lysine‐9 demethylation and zygotic genome reprogramming.

Properties: The cullin protein (CUL4A/B) acts as an assembly factor that provides a scaffold for assembly of a RING box-domain protein (RBX1), the adaptor protein (DDB1) and a substrate receptor known as a DCAFs (DDB1 and Cullin4-Associated Factor) recruited by DDB1 which in turn recognize specific substrate proteins for ubiquitination. DDB1 uses one of its three beta-propeller domains to anchor to the N-terminal region of CUL4 whilst the other two form an interwoven double-propeller U-shaped fold which provide a binding surface for DCAF proteins.

Gene Ontology: Cul4B-RING E3 ubiquitin ligase complex (GO:0031465); regulation of gene expression, epigenetic (GO:0040029); ubiquitin binding (GO:0043130); regulation of embryonic development (GO:0045995); ubiquitin protein ligase activity (GO:0061630)